A drug

[Properties]
  Formula: C16H24N2O3. HCl
  Exact mass: 328.1554
  Mol weight: 328.83

[Efficacy]
  Antiglaucoma, Antiarrhythmic, Antihypertensive, beta-Adrenergic receptor antagonist

[Diseases]
  Chronic open-angle glaucoma

[Targets]
  ADRB

[Pathways of the targets]
  Calcium signaling pathway (hsa04020)
  cGMP-PKG signaling pathway (hsa04022)
  cAMP signaling pathway (hsa04024)
  Neuroactive ligand-receptor interaction (hsa04080)
  Adrenergic signaling in cardiomyocytes (hsa04261)
  Gap junction (hsa04540)

[Metabolism]
  Enzyme: CYP2D6

[Class]
  Cardiovascular agent
  DG01466  Adrenergic receptor antagonist
  DG01464  beta-Adrenergic receptor antagonist (Beta blocker)
  DG01653  Antiarrhythmics
  DG01806  Class II antiarrhythmic agent
  DG03231  Antihypertensive
  Ophthalmic agent
  DG03201  Intraocular pressure lowering agent
  Metabolizing enzyme substrate
  DG01644  CYP2D6 substrate

This drug is Carteolol hydrochloride (JP19/USP).
KEGG drug D00599
Also called: Cartrol (TN); Ocupress (TN)

[Classification]
  Anatomical Therapeutic Chemical (ATC) classification > C CARDIOVASCULAR SYSTEM > C07 BETA BLOCKING AGENTS > C07A BETA BLOCKING AGENTS > C07AA Beta blocking agents, non-selective > C07AA15 Carteolol
  Anatomical Therapeutic Chemical (ATC) classification > S SENSORY ORGANS > S01 OPHTHALMOLOGICALS > S01E ANTIGLAUCOMA PREPARATIONS AND MIOTICS > S01ED Beta blocking agents > S01ED05 Carteolol
  USP drug classification > Ophthalmic Agents > Intraocular Pressure Lowering Agents > Beta-adrenergic Blocking Agents, Ophthalmic > Carteolol
  Therapeutic category of drugs in Japan > 1  Agents affecting nervous system and sensory organs > 13  Agents affecting sensory organs > 131  Ophthalmic agents > 1319  Others
  Therapeutic category of drugs in Japan > 2  Agents affecting individual organs > 21  Cardiovascular agents > 212  Antiarrhythmic agents > 2123  Beta blockers
  Therapeutic category of drugs in Japan > 2  Agents affecting individual organs > 21  Cardiovascular agents > 214  Antihypertensives > 2149  Others
  Drug groups > Cardiovascular agent > DG01466  Adrenergic receptor antagonist > DG01464  beta-Adrenergic receptor antagonist (Beta blocker) > DG00308  Carteolol
  Drug groups > Cardiovascular agent > DG01653  Antiarrhythmics > DG01806  Class II antiarrhythmic agent > DG00308  Carteolol
  Drug groups > Cardiovascular agent > DG03231  Antihypertensive > DG00308  Carteolol
  Drug groups > Ophthalmic agent > DG03201  Intraocular pressure lowering agent > DG00308  Carteolol
  Drug groups > Metabolizing enzyme substrate > DG01644  CYP2D6 substrate > DG00308  Carteolol
  Target-based classification of drugs > G Protein-coupled receptors > Rhodopsin family > Adrenaline > ADRB
  Drugs listed in the Japanese Pharmacopoeia > Chemicals
  Drug metabolizing enzymes and transporters [br08309.html] > Drug metabolizing enzymes

[Comment]
  Propranolol derivative
  Therapeutic category: 1319 2123 2149
  ATC code: C07AA15 S01ED05
  Chemical structure group: DG00308
  Product (DG00308): D00599<JP/US>
  Product (mixture): D10804<JP>

[Cross-references]
  CAS: 51781-21-6
  PubChem: 7847665
  ChEBI: 3438
  LigandBox: D00599
  J-GLOBAL: J299.331G
